Kinetic measurements of one enzymatic reaction
Arabidopsis thaliana: non-specific serine/threonine protein kinase (EC 2.7.11.1), CRK1 (O80673). Source: Characterization of a calmodulin-regulated Ca2+-dependent-protein-kinase-related protein kinase, AtCRK1, from Arabidopsis (PMID 15196054).
  - forward direction; cofactor Ca2+

Reaction: Calmodulin + AtCRK1 <-> Enzyme-ligand complex (SABIO-RK)